Transport systems of one family in the Transporter Classification Database (Putative transport proteins).

Uncharacterized protein of 213 aas and 6 TMSs. The first 5 TMSs of this protein show weak similarity (e-5) with TC#9.B.142.5.3, a glycosyl transferease.
Example: UP of Candidatus Wolfebacteria bacterium
Protein: AKM78507 - AKM78507.1 hypothetical protein UX70_C0001G0796 - Candidatus Wolfebacteria bacterium GW2011_GWB1_47_1 - 6 TMS

Uncharacterized proteini of 182 aas and 5 or 6 TMSs.
Example: UP of Pseudomonas thermotolerans
Protein: WP_017940319.1 - hypothetical protein - Pseudomonas thermotolerans - 5 TMS

Uncharacterized protein of 205 aas and 6 TMSs.
Example: UP of Sporomusa silvacetica
Protein: WP_094604960.1 - hypothetical protein - Sporomusa silvacetica - 6 TMS

Uncharacterized protein of 200 aas and 6 TMSs.
Example: UP of Pseudomonas aeruginosa
Protein: WP_074211908.1 - hypothetical protein - Pseudomonas aeruginosa - 6 TMS

Uncharacterized protein of 213 aas and 5 TMSs.
Example: UP of Quisquiliibacterium sp. CC-CFT501
Protein: WP_147705904.1 - hypothetical protein - Quisquiliibacterium sp. CC-CFT501 - 5 TMS

This is The Uncharacterized Bacterial Protein-5 (UBP5) Family (TC 9.B.253).